EC 5.4.99.15: (1->4)-alpha-D-Glucan 1-alpha-D-glucosylmutase (BRENDA) (part 1 of 3)
Reaction: 4-[(1->4)-alpha-D-glucosyl]n-1-D-glucose = 1-alpha-D-[(1->4)-alpha-D-glucosyl]n-1-alpha-D-glucopyranoside
Class: Isomerases > Intramolecular transferases > Transferring other groups
Synonyms: (1,4)-alpha-D-glucan 1-alpha-D-glucosylmutase, (1->4)-alpha-D-Glucan 1-alpha-glucosylmutase, Cellulase (Arthrobacter strain Q36 clone pBMT13 trehalose oligosaccharide-forming), Cellulase (Rhizobium strain M11 clone pBMT7 trehalose oligosaccharide-forming), Malto-oligosyltrehalose synthase, Maltodextrin alpha-D-glucosyltransferase, maltooligosyl trehalose synthase, Maltooligosyl trehalose synthase (Rhizobium strain M-11 clone pBMTU1 gene treY reduced), maltooligosyl-trehalose synthase, maltooligosyltrehalose synthase, MOTS, MTS, MTSase, MTSH, protein ST0929, SSO2095, SsTDFE, Synthase, maltooligosyltrehalose (Rhizobium strain M-11 clone pBMTU1 gene treY reduced), Synthase, maltooligosyltrehalose (Sulfolobus acidocaldarius clone pBST1 gene treY), Sythase, maltooligosyltrehalose (Arthrobacter clone pBRT4 gene treY), TDFE, trehalosyl dextrin-forming enzyme, TreY
BRENDA pathways: metabolism of disaccharids
KEGG pathways: Biosynthesis of secondary metabolites; Starch and sucrose metabolism
MetaCyc pathways: trehalose biosynthesis V

Protein:
- Sulfolobus acidocaldarius, Corynebacterium glutamicum, Saccharolobus solfataricus, Metallosphaera hakonensis, Actinoplanes sp., Actinoplanes sp. SN223/29, Anabaena sp., Anabaena sp. 7120, Saccharolobus solfataricus MT4, Nostoc flagelliforme, Sulfurisphaera tokodaii, Sulfolobus acidocaldarius ATCC 49426, Saccharolobus shibatae, Saccharolobus solfataricus KM1, Sulfolobus acidocaldarius DSM 639, Saccharolobus solfataricus ATCC 35092, Brevibacterium helvolum, Saccharolobus shibatae DMS 5389 [Maruta 1996b, Nakada 1996, Kobayashi 1999, Gueguen 2001, Carpinelli 2006, Fang 2006, Fang 2007, Seo 2007, Lee 2008, Asthana 2008, Cimini 2008, Wu 2010, Cielo 2010, Wang 2001, Chen 2000, Kato 1996b, Kato 1999, Mukai 1997, Tseng 2014, Joo 2014, Di Lernia 1998]
- KM1; Saccharolobus solfataricus, Saccharolobus solfataricus KM1 [Kato 1996a]
- M-11; Rhizobium sp. [Maruta 1996a]
- Q36; Arthrobacter sp., Arthrobacter sp. Q36 [Nakada 1995]
- gene mts; Nostoc flagelliforme [Shuangxiu 2011]
- presence of three enzymes for trehalose synthesis: trehalose synthase, maltooligosyltrehalose synthase, and trehalose 6-phosphate synthetase; Bradyrhizobium japonicum [Streeter 2006]
- presence of three enzymes for trehalose synthesis: trehalose synthase, maltooligosyltrehalose synthase, and trehalose-6-phosphate synthetase; Bradyrhizobium elkanii [Streeter 2006]
- strain ATCC 33909; Sulfolobus acidocaldarius [Maruta 2006]
- strain ATCC 35092; Saccharolobus solfataricus [Fang 2008]
- strain JCM8857; Metallosphaera hakonensis, Metallosphaera hakonensis JCM 8857 [Seo 2008]
- treY (Q53688); Sulfolobus acidocaldarius, Sulfolobus acidocaldarius ATCC 33909 / DSM 639 / JCM 8929 / NBRC 15157 / NCIMB 11770 [Han 2017]
- treY (Q7LX98); Saccharolobus solfataricus, Saccharolobus solfataricus P2 [Tseng 2014, Fang 2004]
- treY (Q973H2) (i.e. Sulfurisphaera tokodaii); Sulfurisphaera tokodaii, Sulfurisphaera tokodaii DSM 16993 / JCM 10545 / NBRC 100140 / 7 [Zhao 2018]

Natural substrates and products:
- enzyme is involved in the pathway of trehalose synthesis from starch; Saccharolobus solfataricus, Saccharolobus solfataricus KM1 [Kato 1996a]
- enzyme of trehalose biosynthesis; Sulfolobus acidocaldarius [Maruta 1996b]
- key enzyme in the synthesis of trehalose; Saccharolobus solfataricus, Saccharolobus solfataricus P2 [Tseng 2014]
- the enzyme converts maltooligosaccharides into maltooligosyltrehalose; Brevibacterium helvolum [Joo 2014]
- 4-[(1->4)-alpha-D-glucosyl]n-1-D-glucose -> 1-alpha-D-[(1->4)-alpha-D-glucosyl]n-1-alpha-D-glucopyranoside; Sulfurisphaera tokodaii, Sulfurisphaera tokodaii DSM 16993 / JCM 10545 / NBRC 100140 / 7, Sulfolobus acidocaldarius, Sulfolobus acidocaldarius ATCC 33909 / DSM 639 / JCM 8929 / NBRC 15157 / NCIMB 11770 [Zhao 2018, Han 2017]

Substrates and products:
- MTSase catalyzes the transglycosylation of the reducing-end maltose alpha-1,4-glucosidic bond of its oligosaccharide substrate to a trehalose alpha-1,1-glucosidic bond; Sulfurisphaera tokodaii [Cielo 2010]
- mainly catalyzes an intramolecular transglycosyl reaction to form trehalosyl dextrins from dextrins by converting the alpha-1,4-glucosidic linkage at the reducing end to an alpha-1,1-glucosidic linkage; Saccharolobus solfataricus, Saccharolobus solfataricus P2 [Fang 2004]
- no activity with maltose. The enzyme never produces a glycosyltrehalose of longer chain length than the substrate used. Glucose and maltooligosaccharide shortened by one glucose residue are produced as by-products; Saccharolobus solfataricus, Saccharolobus solfataricus KM1 [Kato 1999]
- no reaction with maltose; Arthrobacter sp., Arthrobacter sp. Q36 [Nakada 1995]
- possible mechanism of action: after converting the alpha-1,4-glucosidic linkage to an alpha-1,1-glucosidic linkage at the reducing end of maltooligosaccharide Glc(n) is able to release glucose and maltooligosaccharide Glc(n-1) residues. Then the intramolecular transglycosylation and the hydrolytic reaction continues with maltooligosaccharide Glc(n-1) until the initial maltooligosaccharide is reduced to maltose; Sulfolobus acidocaldarius [Gueguen 2001]
- starch, amylose and amylopectin are no good substrates, MTS is not active on maltotriose; Saccharolobus solfataricus, Saccharolobus solfataricus MT4 [Cimini 2008]
- the archaeal enzyme catalyzes an intramolecular transglycosylation reaction and converts the glycosidic bond at the reducing end of dextrins from alpha-1,4 (reducing end) into alpha-1,1 (non-reducing end). Maltodextrin and maltooligosaccharide are used as substrates by the enzyme but maltose, chitooligosaccharide, sucrose and beta-cyclodextrin are no substrates; Sulfurisphaera tokodaii, Sulfurisphaera tokodaii DSM 16993 / JCM 10545 / NBRC 100140 / 7 [Zhao 2018]
- acarbose -> ?; Actinoplanes sp., Actinoplanes sp. SN223/29 [Lee 2008]
- alpha-maltotriosyl trehalose -> maltopentaose; Sulfolobus acidocaldarius [Kobayashi 1999]
- dextrin -> ? (the enzyme transforms starch and dextrins to the corresponding trehalosyl derivatives with an intramolecular transglycosylation process that converts the glucosidic linkage at the reducing end from alpha-1,4 to alpha-1,1); Saccharolobus shibatae, Saccharolobus shibatae DMS 5389 [Di Lernia 1998]
- liquified corn starch -> ? (product: in presence of maltooligosyltrehalose trehalohydrolase, conversion of soluble starch into trehalose); Metallosphaera hakonensis, Metallosphaera hakonensis JCM 8857 [Seo 2007]
- Maltoheptaose -> ?; Sulfolobus acidocaldarius [Gueguen 2001]
- Maltoheptaose -> ? (58% of the activity with maltopentaose); Arthrobacter sp., Arthrobacter sp. Q36 [Nakada 1995]
- Maltoheptaose -> ? (92% of the activity with maltopentaose); Sulfolobus acidocaldarius [Nakada 1996]
- maltoheptaose -> alpha-maltopentaosyl trehalose; Saccharolobus solfataricus, Saccharolobus solfataricus KM1 [Fang 2006, Fang 2007, Kato 1999]
- maltoheptaose -> alpha-maltopentaosyl trehalose (88.6% of the activity compared to maltopentaose); Saccharolobus solfataricus, Saccharolobus solfataricus KM1 [Kato 1996b]
- maltoheptaose -> alpha-maltopentaosyl trehalose (preferred substrate); Saccharolobus solfataricus, Saccharolobus solfataricus MT4 [Cimini 2008]
- maltoheptaose -> alpha-maltopentaosyl trehalose (preferred substrate, ratio of transglycosylation to hydrolysis is 100:0.2, recombinant enzyme; product: i.e. alpha-D-Glcp-(1->4)-alpha-D-Glcp-(1->4)-alpha-D-Glcp-(1->4)-alpha-D-Glcp-(1->4)-alpha-D-Glcp-(1->4)-alpha-D-Glcp-(1->1)-alpha-D-Glcp); Saccharolobus solfataricus, Saccharolobus solfataricus P2 [Fang 2004]
- Maltohexaose -> ?; Saccharolobus shibatae, Saccharolobus shibatae DMS 5389 [Di Lernia 1998]
- Maltohexaose -> ? (145% of the activity with maltopentaose); Sulfolobus acidocaldarius [Nakada 1996]
- Maltohexaose -> ? (45% of the activity with maltopentaose); Arthrobacter sp., Arthrobacter sp. Q36 [Nakada 1995]
- maltohexaose -> alpha-maltotetraosyl trehalose; Saccharolobus solfataricus, Actinoplanes sp., Actinoplanes sp. SN223/29, Anabaena sp., Anabaena sp. 7120, Metallosphaera hakonensis, Metallosphaera hakonensis JCM 8857, Metallosphaera hakonensis JMC8857, Nostoc flagelliforme [Fang 2006, Fang 2007, Lee 2008, Asthana 2008, Seo 2008, Wu 2010]
- maltohexaose -> alpha-maltotetraosyl trehalose (preferred substrate); Saccharolobus solfataricus, Saccharolobus solfataricus MT4 [Cimini 2008]
- maltohexaose -> alpha-maltotetraosyl trehalose (ratio of transglycosylation to hydrolysis is 90:0.2, recombinant enzyme; product: i.e. alpha-D-Glcp-(1->4)-alpha-D-Glcp-(1->4)-alpha-D-Glcp-(1->4)-alpha-D-Glcp-(1->4)-alpha-D-Glcp-(1->1)-alpha-D-Glcp); Saccharolobus solfataricus, Saccharolobus solfataricus P2 [Fang 2004]
- maltohexaose -> alpha-maltotetraosyltrehalose; Saccharolobus solfataricus, Saccharolobus solfataricus KM1 [Kato 1999]
- maltohexaose -> alpha-maltotetraosyltrehalose (80% of the activity compared to maltopentaose); Saccharolobus solfataricus, Saccharolobus solfataricus KM1 [Kato 1996b]
- maltohexaose -> trehalosylmaltotetraose; Saccharolobus shibatae, Saccharolobus shibatae DMS 5389 [Di Lernia 1998]
- maltopentaose -> ?; Sulfolobus acidocaldarius, Saccharolobus solfataricus, Saccharolobus solfataricus ATCC 35092 [Gueguen 2001, Tseng 2014]
- Maltopentaose -> alpha-Maltotriosyl trehalose; Arthrobacter sp., Arthrobacter sp. Q36, Saccharolobus solfataricus, Saccharolobus solfataricus KM1, Sulfolobus acidocaldarius, Metallosphaera hakonensis, Metallosphaera hakonensis JCM 8857 [Nakada 1995, Kato 1996a, Nakada 1996, Fang 2006, Fang 2007, Seo 2007]
- Maltopentaose -> alpha-Maltotriosyl trehalose (ratio of transglycosylation to hydrolysis is 77:0.6, recombinant enzyme; product: i.e. alpha-D-Glcp-(1->4)-alpha-D-Glcp-(1->4)-alpha-D-Glcp-(1->4)-alpha-D-Glcp-(1->1)-alpha-D-Glcp); Saccharolobus solfataricus, Saccharolobus solfataricus P2 [Fang 2004]
- Maltopentaose -> alpha-Maltotriosyl trehalose (the enzyme also cytalyzes the hydrolysis of maltopentaose; product: i.e. alpha-D-Glcp-(1->4)-alpha-D-Glcp-(1->4)-alpha-D-Glcp-(1->4)-alpha-D-Glcp-(1->1)-alpha-D-Glcp); Saccharolobus solfataricus, Saccharolobus solfataricus P2 [Tseng 2014]
- maltopentaose -> alpha-maltotriosyltrehalose; Saccharolobus solfataricus, Saccharolobus solfataricus KM1 [Kato 1996b, Kato 1999]
- Maltotetraose -> ?; Sulfolobus acidocaldarius, Saccharolobus solfataricus [Gueguen 2001, Fang 2006, Fang 2007]
- Maltotetraose -> ? (23% of the activity with maltopentaose); Sulfolobus acidocaldarius [Nakada 1996]
- Maltotetraose -> ? (25% of the activity with maltopentaose); Arthrobacter sp., Arthrobacter sp. Q36 [Nakada 1995]
- maltotetraose -> alpha-maltosyl trehalose (ratio of transglycosylation to hydrolysis is 38:0.6, recombinant enzyme; product: i.e. alpha-D-Glcp-(1->4)-alpha-D-Glcp-(1->4)-alpha-D-Glcp-(1->1)-alpha-D-Glcp); Saccharolobus solfataricus [Fang 2004]
- maltotetraose -> alpha-maltosyltrehalose; Saccharolobus solfataricus, Saccharolobus solfataricus KM1 [Kato 1999]
- maltotetraose -> alpha-maltosyltrehalose (46.3% of the activity compared to maltopentaose); Saccharolobus solfataricus, Saccharolobus solfataricus KM1 [Kato 1996b]
- maltotriose -> ?; Sulfolobus acidocaldarius [Gueguen 2001]
- maltotriose -> alpha-glucosyltrehalose; Saccharolobus solfataricus [Kato 1999]
- maltotriose -> alpha-glucosyltrehalose (5.0% of the activity compared to maltopentaose); Saccharolobus solfataricus, Saccharolobus solfataricus KM1 [Kato 1996b]
- maltotriose -> alpha-glucosyltrehalose (ratio of transglycosylation to hydrolysis is 10:1.4, recombinant enzyme; product: i.e. alpha-D-Glcp-(1->4)-alpha-D-Glcp-(1->1)-alpha-D-Glcp); Saccharolobus solfataricus, Saccharolobus solfataricus P2 [Fang 2004]
- Short chain amylose -> ? (43% of the activity with maltopentaose); Sulfolobus acidocaldarius [Nakada 1996]
- soluble starch -> ? (product: in presence of maltooligosyltrehalose trehalohydrolase, conversion of soluble starch into trehalose); Metallosphaera hakonensis, Metallosphaera hakonensis JCM 8857 [Seo 2007]
- soluble starch -> trehalose; Saccharolobus solfataricus [Fang 2008]
- starch -> ? (the enzyme transforms starch and dextrins to the corresponding trehalosyl derivatives with an intramolecular transglycosylation process that converts the glucosidic linkage at the reducing end from alpha-1,4 to alpha-1,1); Saccharolobus shibatae, Saccharolobus shibatae DMS 5389 [Di Lernia 1998]

Metals and ions:
- metal ions are not required for activity. Ca2+, K+, Mg2+, or Na+ have no activating or inhibiting effect on activity; Saccharolobus solfataricus [Fang 2004]
- Ca2+ (134% relative activity at 1 mM, at 50°C in 50 mM phosphate buffer (pH 7.0)); Nostoc flagelliforme [Wu 2010]
- Na+ (triggers maximum expression and activity of MTSase); Anabaena sp. [Asthana 2008]
- Zn2+ (122% relative activity at 1 mM, at 50°C in 50 mM phosphate buffer (pH 7.0)); Nostoc flagelliforme [Wu 2010]

Activators (+):
- NaCl (exposure to 150 mM NaCl for 48 h causes increased expression of MTSase); Anabaena sp. [Asthana 2008]

Inhibitors (-):
- Ca2+, K+, Mg2+, or Na+ have no activating or inhibiting effect on activity; Saccharolobus solfataricus [Fang 2004]
- Cu2+ (4 mM, about 40% loss of activity); Saccharolobus solfataricus [Fang 2004]
- Cu2+ (54% residual activity at 1 mM, at 50°C in 50 mM phosphate buffer (pH 7.0)); Nostoc flagelliforme [Wu 2010]
- Cu2+ (CuSO4); Arthrobacter sp. [Nakada 1995]
- Cu2+ (slight); Sulfolobus acidocaldarius [Nakada 1996]
- CuSO4 (5 mM); Saccharolobus solfataricus [Kato 1996b]
- EDTA (31% residual activity at 1 mM, at 50°C in 50 mM phosphate buffer (pH 7.0)); Nostoc flagelliforme [Wu 2010]
- FeSO4; Arthrobacter sp. [Nakada 1995]
- Hg2+ (42% residual activity at 1 mM, at 50°C in 50 mM phosphate buffer (pH 7.0)); Nostoc flagelliforme [Wu 2010]
- Hg2+ (HgCl2); Arthrobacter sp. [Nakada 1995]
- Hg2+ (strong); Sulfolobus acidocaldarius [Nakada 1996]
- Mg2+ (66% residual activity at 1 mM, at 50°C in 50 mM phosphate buffer (pH 7.0)); Nostoc flagelliforme [Wu 2010]
- MgCl2 (weak); Arthrobacter sp. [Nakada 1995]
- Mn2+ (51% residual activity at 1 mM, at 50°C in 50 mM phosphate buffer (pH 7.0)); Nostoc flagelliforme [Wu 2010]
- validamycin A; Bradyrhizobium elkanii, Bradyrhizobium japonicum [Streeter 2006]
- Zn2+ (4 mM, about 60% loss of activity); Saccharolobus solfataricus [Fang 2004]
- ZnSO4 (weak); Arthrobacter sp. [Nakada 1995]

KM:
- Lineweaver-Burk kinetics; Sulfurisphaera tokodaii [Zhao 2018]
- 0.6 mM for short chain amylose; Sulfolobus acidocaldarius [Nakada 1996]
- 0.9 mM for maltoheptaose; Arthrobacter sp. [Nakada 1995]
- 1.2 mM for maltoheptaose (pH 5.5, 60°C); Saccharolobus solfataricus [Kato 1996b, Kato 1999]
- 1.4 mM for maltohexaose; Arthrobacter sp. [Nakada 1995]
- 1.4 mM for maltohexaose (maltoheptaose); Sulfolobus acidocaldarius [Nakada 1996]
- 1.87 mM for maltohexaose (recombinant enzyme, in 50 mM phosphate-citric acid buffer (0.2 M Na3PO4, 0.1 M citric acid, pH 7.0) at 50°C); Nostoc flagelliforme [Wu 2010]
- 1.93 mM for maltohexaose (mutant F206W, pH 5.0, 60°C); Saccharolobus solfataricus [Fang 2007]
- 10.1 mM for maltopentaose (pH 5.0, 60°C, mutant enzyme A406S); Saccharolobus solfataricus [Tseng 2014]
- 11.6 mM for maltotetraose (mutant F405Y, pH 5.0, 60°C); Saccharolobus solfataricus [Fang 2006, Fang 2007]
- 12.6 mM for maltopentaose (pH 5.0, 60°C, mutant enzyme V426T); Saccharolobus solfataricus [Tseng 2014]
- 122 mM for maltopentaose (pH 5, 60°C, mutant enzyme D610A); Saccharolobus solfataricus [Tseng 2014]
- 122 mM for maltopentaose (pH 5.0, 60°C, mutant enzyme D610A); Saccharolobus solfataricus [Tseng 2014]
- 13.2 mM for maltotetraose (wild-type, pH 5.0, 60°C); Saccharolobus solfataricus [Fang 2006, Fang 2007]
- 16.1 mM for maltotetraose (mutant Y409F, pH 5.0, 60°C); Saccharolobus solfataricus [Fang 2006]
- 19 mM for maltotetraose (mutant F405M, pH 5.0, 60°C); Saccharolobus solfataricus [Fang 2007]
- 2 mM for maltohexaose (pH 5.5, 75°C); Saccharolobus shibatae [Di Lernia 1998]
- 2.48 mM for maltohexaose (mutant F206Y, pH 5.0, 60°C); Saccharolobus solfataricus [Fang 2007]
- 2.7 mM for maltohexaose (pH 5.5, 60°C); Saccharolobus solfataricus [Kato 1996b, Kato 1999]
- 2.84 mM for maltoheptaose (mutant F405S, pH 5.0, 60°C); Saccharolobus solfataricus [Fang 2007]
- 2.92 mM for maltohexaose (mutant F207Y, pH 5.0, 60°C); Saccharolobus solfataricus [Fang 2007]
- 20.2 mM for maltotetraose (mutant F405S, pH 5.0, 60°C); Saccharolobus solfataricus [Fang 2007]
- 20.6 mM for maltotetraose (mutant F405W, pH 5.0, 60°C); Saccharolobus solfataricus [Fang 2007]
- 21.8 mM for maltotetraose (pH 5.5, 60°C); Saccharolobus solfataricus [Kato 1996b, Kato 1999]
- 22.9 mM for maltotetraose; Arthrobacter sp. [Nakada 1995]
- 228 mM for maltotriose (pH 5.5, 60°C); Saccharolobus solfataricus [Kato 1996b, Kato 1999]
- 26.5 mM for maltohexaose (mutant Y290F, pH 5.0, 60°C); Saccharolobus solfataricus [Fang 2006]
- 3.38 mM for maltoheptaose (mutant F405M, pH 5.0, 60°C); Saccharolobus solfataricus [Fang 2007]
- 3.7-5 mM for maltohexaose (mutant F405S, pH 5.0, 60°C); Saccharolobus solfataricus [Fang 2007]
- 3.78 mM for maltohexaose (mutant Y367F, pH 5.0, 60°C); Saccharolobus solfataricus [Fang 2006]
- 3.8 mM for maltoheptaose (mutant F405Y, pH 5.0, 60°C); Saccharolobus solfataricus [Fang 2006, Fang 2007]
- 3.8 mM for maltoheptaose (mutant Y409F, pH 5.0, 60°C); Saccharolobus solfataricus [Fang 2006]
- 3.88 mM for maltoheptaose (wild-type, pH 5.0, 60°C); Saccharolobus solfataricus [Fang 2006, Fang 2007]
- 4.53 mM for maltohexaose (wild-type, pH 5.0, 60°C); Saccharolobus solfataricus [Fang 2006, Fang 2007]
- 4.63 mM for maltohexaose (mutant F405M, pH 5.0, 60°C); Saccharolobus solfataricus [Fang 2007]
- 4.9 mM for maltohexaose (mutant F405Y, pH 5.0, 60°C); Saccharolobus solfataricus [Fang 2006, Fang 2007]
- 41.5 mM for maltotetraose; Sulfolobus acidocaldarius [Nakada 1996]
- 43.2 mM for maltopentaose (pH 5, 60°C, mutant enzyme D411A); Saccharolobus solfataricus [Tseng 2014]
- 43.2 mM for maltopentaose (pH 5.0, 60°C, mutant enzyme D411A); Saccharolobus solfataricus [Tseng 2014]
- 43.5 mM for maltopentaose (pH 5, 60°C, mutant enzyme R614A); Saccharolobus solfataricus [Tseng 2014]
- 43.5 mM for maltopentaose (pH 5.0, 60°C, mutant enzyme R614A); Saccharolobus solfataricus [Tseng 2014]
- 5 mM for maltopentaose (pH 5.5, 60°C); Saccharolobus solfataricus [Kato 1996b, Kato 1999]
- 5.7 mM for maltohexaose; Sulfolobus acidocaldarius [Nakada 1996]
- 5.71 mM for maltoheptaose (mutant F405W, pH 5.0, 60°C); Saccharolobus solfataricus [Fang 2007]
- 5.85 mM for maltopentaose (mutant Y409F, pH 5.0, 60°C); Saccharolobus solfataricus [Fang 2006]
- 5.9 mM for maltohexaose (mutant F405W, pH 5.0, 60°C); Saccharolobus solfataricus [Fang 2007]
- 5.94 mM for maltopentaose (wild-type, pH 5.0, 60°C); Saccharolobus solfataricus [Fang 2006, Fang 2007]
- 6.26 mM for maltohexaose (mutant Y409F, pH 5.0, 60°C); Saccharolobus solfataricus [Fang 2006]
- 6.34 mM for maltopentaose (mutant F405Y, pH 5.0, 60°C); Saccharolobus solfataricus [Fang 2006, Fang 2007]
- 6.6 mM for maltopentaose (mutant F405M, pH 5.0, 60°C); Saccharolobus solfataricus [Fang 2007]
- 6.6 mM for maltopentaose (pH 5, 60°C, wild-type enzyme); Saccharolobus solfataricus [Tseng 2014]
- 6.6 mM for maltopentaose (pH 5.0, 60°C, wild-type enzyme); Saccharolobus solfataricus [Tseng 2014]
- 7.1 mM for maltopentaose; Sulfolobus acidocaldarius [Nakada 1996]
- 7.9 mM for maltopentaose (mutant F405W, pH 5.0, 60°C); Saccharolobus solfataricus [Fang 2007]
- 8.7 mM for maltopentaose; Arthrobacter sp. [Nakada 1995]
- 9.25 mM for maltopentaose (mutant F405S, pH 5.0, 60°C); Saccharolobus solfataricus [Fang 2007]
- 9.74 mM for maltopentaose (pH 5.0, 60°C, mutant enzyme P402Q); Saccharolobus solfataricus [Tseng 2014]

kcat:
- 11.1 s-1 for maltohexaose (mutant F206W, pH 5.0, 60°C); Saccharolobus solfataricus [Fang 2007]
- 114 s-1 for maltotetraose (mutant Y409F, pH 5.0, 60°C); Saccharolobus solfataricus [Fang 2006]
- 13.4 s-1 for maltopentaose (pH 5, 60°C, mutant enzyme R614A); Saccharolobus solfataricus [Tseng 2014]
- 13.4 s-1 for maltopentaose (pH 5.0, 60°C, mutant enzyme R614A); Saccharolobus solfataricus [Tseng 2014]
- 138 s-1 for maltotetraose (wild-type, pH 5.0, 60°C); Saccharolobus solfataricus [Fang 2006, Fang 2007]
- 139 s-1 for maltohexaose (mutant Y367F, pH 5.0, 60°C); Saccharolobus solfataricus [Fang 2006]
- 139 s-1 for maltotetraose (mutant F405W, pH 5.0, 60°C); Saccharolobus solfataricus [Fang 2007]
- 139 s-1 for maltotetraose (mutant F405Y, pH 5.0, 60°C); Saccharolobus solfataricus [Fang 2006, Fang 2007]
- 14 s-1 for maltohexaose (mutant F207Y, pH 5.0, 60°C); Saccharolobus solfataricus [Fang 2007]
- 147 s-1 for maltoheptaose (mutant F405S, pH 5.0, 60°C); Saccharolobus solfataricus [Fang 2007]
- 169 s-1 for maltohexaose (mutant F405S, pH 5.0, 60°C); Saccharolobus solfataricus [Fang 2007]
- 196 s-1 for maltotetraose (mutant F405M, pH 5.0, 60°C); Saccharolobus solfataricus [Fang 2007]
- 197 s-1 for maltopentaose (mutant F405S, pH 5.0, 60°C); Saccharolobus solfataricus [Fang 2007]
- 26.5 s-1 for maltohexaose (mutant Y290F, pH 5.0, 60°C); Saccharolobus solfataricus [Fang 2006]
- 267 s-1 for maltopentaose (mutant Y409F, pH 5.0, 60°C); Saccharolobus solfataricus [Fang 2006]
- 280 s-1 for maltopentaose (pH 5.0, 60°C, mutant enzyme P402Q); Saccharolobus solfataricus [Tseng 2014]
- 282 s-1 for maltoheptaose (mutant Y409F, pH 5.0, 60°C); Saccharolobus solfataricus [Fang 2006]
- 30.2 s-1 for maltopentaose (pH 5, 60°C, mutant enzyme D411A); Saccharolobus solfataricus [Tseng 2014]
- 30.2 s-1 for maltopentaose (pH 5.0, 60°C, mutant enzyme D411A); Saccharolobus solfataricus [Tseng 2014]
- 33 s-1 for maltohexaose (pH 5.5, 75°C); Saccharolobus shibatae [Di Lernia 1998]
- 330 s-1 for maltohexaose (mutant Y409F, pH 5.0, 60°C); Saccharolobus solfataricus [Fang 2006]
- 354 s-1 for maltopentaose (mutant F405Y, pH 5.0, 60°C); Saccharolobus solfataricus [Fang 2006, Fang 2007]
- 357 s-1 for maltopentaose (pH 5.0, 60°C, mutant enzyme V426T); Saccharolobus solfataricus [Tseng 2014]
- 359 s-1 for maltohexaose (wild-type, pH 5.0, 60°C); Saccharolobus solfataricus [Fang 2006, Fang 2007]
- 362 s-1 for maltohexaose (mutant F405Y, pH 5.0, 60°C); Saccharolobus solfataricus [Fang 2006, Fang 2007]
- 363 s-1 for maltoheptaose (mutant F405Y, pH 5.0, 60°C); Saccharolobus solfataricus [Fang 2006, Fang 2007]
- 364 s-1 for maltopentaose (wild-type, pH 5.0, 60°C); Saccharolobus solfataricus [Fang 2006, Fang 2007]
- 381 s-1 for maltoheptaose (mutant F405M, pH 5.0, 60°C); Saccharolobus solfataricus [Fang 2007]
- 383 s-1 for maltoheptaose (wild-type, pH 5.0, 60°C); Saccharolobus solfataricus [Fang 2006, Fang 2007]
- 410 s-1 for maltopentaose (mutant F405W, pH 5.0, 60°C); Saccharolobus solfataricus [Fang 2007]
- 411 s-1 for maltopentaose (pH 5, 60°C, wild-type enzyme); Saccharolobus solfataricus [Tseng 2014]
- 411 s-1 for maltopentaose (pH 5.0, 60°C, wild-type enzyme); Saccharolobus solfataricus [Tseng 2014]
- 414 s-1 for maltohexaose (mutant F405M, pH 5.0, 60°C); Saccharolobus solfataricus [Fang 2007]
- 429 s-1 for maltoheptaose (mutant F405W, pH 5.0, 60°C); Saccharolobus solfataricus [Fang 2007]
- 445 s-1 for maltohexaose (mutant F405W, pH 5.0, 60°C); Saccharolobus solfataricus [Fang 2007]
- 481 s-1 for maltopentaose (mutant F405M, pH 5.0, 60°C); Saccharolobus solfataricus [Fang 2007]
- 530 s-1 for maltopentaose (pH 5.0, 60°C, mutant enzyme A406S); Saccharolobus solfataricus [Tseng 2014]
- 6.11 s-1 for maltohexaose (mutant F206Y, pH 5.0, 60°C); Saccharolobus solfataricus [Fang 2007]
- 61 s-1 for maltotetraose (mutant F405S, pH 5.0, 60°C); Saccharolobus solfataricus [Fang 2007]
- 87.2 s-1 for maltopentaose (pH 5, 60°C, mutant enzyme D610A); Saccharolobus solfataricus [Tseng 2014]
- 87.2 s-1 for maltopentaose (pH 5.0, 60°C, mutant enzyme D610A); Saccharolobus solfataricus [Tseng 2014]

References:
[Maruta 1996a] Maruta, K.; Hattori, K.; Nakada, T.; Kubota, M.; Sugimoto, T.; Kurimoto, M. Cloning and sequencing of trehalose biosynthesis genes from Rhizobium sp. M-11 (1996), Biosci. Biotechnol. Biochem., 60, 717-720.
[Maruta 1996b] Maruta, K.; Mitsuzumi, H.; Nakada, T.; Kubota, M.; Chaen, H.; Fukuda, S.; Sugimoto, T.; Kurimoto, M. Cloning and sequencing of a cluster of genes encoding novel enzymes of trehalose biosynthesis from thermophilic archaebacterium Sulfolobus acidocaldarius (1996), Biochim. Biophys. Acta, 1291, 177-181.
[Nakada 1995] Nakada, T.; Maruta, K.; Tsusaki, K.; Kubota, M.; Chaen, H.; Sugimoto, T.; Kurimoto, M.; Tsujisaka, Y. Purification and properties of a novel enzyme, maltooligosyl trehalose synthase, from Arthrobacter sp. Q36 (1995), Biosci. Biotechnol. Biochem., 59, 2210-2214.
[Kato 1996a] Kato, M.; Miura, Y.; Kettoku, M.; Shindo, K.; Iwamatsu, A.; Kobayashi, M. Purification and characterization of new trehalose-producing enzymes isolated from the hyperthermophilic archae, Sulfolobus sulfataricus KM1 (1996), Biosci. Biotechnol. Biochem., 60, 546-550.
[Nakada 1996] Nakada, T.; Ikegami, S.; Chaen, H.; Kubota, M.; Fukuda, S.; Sugimoto, T.; Kurimoto, M.; Tsujisaka, Y. Purification and characterization of thermostable maltooligosyl trehalose synthase from the thermoacidophilic archaebacterium Sulfolobus acidocaldarius (1996), Biosci. Biotechnol. Biochem., 60, 263-266.
[Kobayashi 1999] Kobayashi, M.; Kubota, M.; Matsuura, Y. Crystallization and improvement of crystal quality for X-ray diffraction of maltooligosyl trehalose synthase by reductive methylation of lysine residues (1999), Acta Crystallogr. Sect. D, 55, 931-933.
[Gueguen 2001] Gueguen, Y.; Rolland, J.L.; Schroeck, S.; Flament, D.; Defretin, S.; Saniez, M.H.; Dietrich, J. Characterization of the maltooligosyl trehalose synthase from the thermophilic archaeon Sulfolobus acidocaldarius (2001), FEMS Microbiol. Lett., 194, 201-206.
[Carpinelli 2006] Carpinelli, J.; Kraemer, R.; Agosin, E. Metabolic engineering of Corynebacterium glutamicum for trehalose overproduction: role of the TreYZ trehalose biosynthetic pathway (2006), Appl. Environ. Microbiol., 72, 1949-1955.
[Streeter 2006] Streeter, J.G.; Gomez, M.L. Three enzymes for trehalose synthesis in Bradyrhizobium cultured bacteria and in bacteroids from soybean nodules (2006), Appl. Environ. Microbiol., 72, 4250-4255.
[Fang 2006] Fang, T.; Tseng, W.; Chung, Y.; Pan, C. Mutations on aromatic residues of the active site to alter selectivity of the Sulfolobus solfataricus maltooligosyltrehalose synthase (2006), J. Agric. Food Chem., 54, 3585-3590.
[Fang 2007] Fang, T.Y.; Tseng, W.C.; Pan, C.H.; Chun, Y.T.; Wang, M.Y. Protein engineering of Sulfolobus solfataricus maltooligosyltrehalose synthase to alter its selectivity (2007), J. Agric. Food Chem., 55, 5588-5594.
[Maruta 2006] Maruta, K.; Kubota, M.; Yamashita, H.; Nishimoto, T.; Chaen, H.; Fukuda, S. Creation of a novel hydrolase by site-directed mutagenesis of malto-oligosyltrehalose synthase (2006), J. Appl. Glycosci., 53, 199-203.
[Seo 2007] Seo, J.S.; An, J.H.; Baik, M.Y.; Park, C.S.; Cheong, J.J.; Moon, T.W.; Park, K.H.; Choi, Y.D.; Kim, C.H. Molecular cloning and characterization of trehalose biosynthesis genes from hyperthermophilic archaebacterium Metallosphaera hakonesis (2007), J. Microbiol. Biotechnol., 17, 123-129.
[Lee 2008] Lee, J.S.; Hai, T.; Pape, H.; Kim, T.J.; Suh, J.W. Three trehalose synthetic pathways in the acarbose-producing Actinoplanes sp. SN223/29 and evidence for the TreY role in biosynthesis of component C (2008), Appl. Microbiol. Biotechnol., 80, 767-778.
[Asthana 2008] Asthana, R.K.; Nigam, S.; Maurya, A.; Kayastha, A.M.; Singh, S.P. Trehalose-producing enzymes MTSase and MTHase in Anabaena 7120 under NaCl stress (2008), Curr. Microbiol., 56, 429-435.
[Fang 2008] Fang, T.Y.; Tseng, W.C.; Shih, T.Y.; Wang, M.Y. Identification of the essential catalytic residues and selectivity-related residues of maltooligosyltrehalose trehalohydrolase from the thermophilic archaeon Sulfolobus solfataricus ATCC 35092 (2008), J. Agric. Food Chem., 56, 5628-5633.
[Cimini 2008] Cimini, D.; De Rosa, M.; Panariello, A.; Morelli, V.; Schiraldi, C. Production of a thermophilic maltooligosyl-trehalose synthase in Lactococcus lactis (2008), J. Ind. Microbiol. Biotechnol., 35, 1079-1083.
[Seo 2008] Seo, J.S.; An, J.H.; Cheong, J.J.; Choi, Y.D.; Kim, C.H. Bifunctional recombinant fusion enzyme between maltooligosyltrehalose synthase and maltooligosyltrehalose trehalohydrolase of thermophilic microorganism Metallosphaera hakonensis (2008), J. Microbiol. Biotechnol., 18, 1544-1549.
[Wu 2010] Wu, S.; Shen, R.; Zhang, X.; Wang, Q. Molecular cloning and characterization of maltooligosyltrehalose synthase gene from Nostoc flagelliforme (2010), J. Microbiol. Biotechnol., 20, 579-586.
[Cielo 2010] Cielo, C.B.; Okazaki, S.; Suzuki, A.; Mizushima, T.; Masui, R.; Kuramitsu, S.; Yamane, T. Structure of ST0929, a putative glycosyl transferase from Sulfolobus tokodaii (2010), Acta Crystallogr. Sect. F, 66, 397-400.
[Shuangxiu 2011] Shuangxiu, W.; He, L.; Shen, R.; Zhang, X.; Wang, Q. Molecular cloning of maltooligosyltrehalose trehalohydrolase gene from Nostoc flagelliforme and trehalose-related response to stresses (2011), J. Microbiol. Biotechnol., 21, 830-837.
[Wang 2001] Wang, H.; Chen, W.; Wu, J.; Jin, C. Cloning and expression of maltooligosyltrehalose synthase from Sulfolobus acidocaldarius in Escherichia coli (2001), Sheng Wu Gong Cheng Xue Bao, 17, 339-341.
[Chen 2000] Chen, W.; Liu, L.; Sun, P.; Jin, C. Cloning and expression of the gene encoding maltoologosyl trehalose synthase from Sulfolobus shibatae in E. coli (2000), Wei Sheng Wu Xue Bao, 40, 57-61.
[Kato 1996b] Kato, M.; Miura, Y.; Kettoku, M.; Shindo, K.; Iwamatsu, A.; Kobayashi, K. Reaction mechanism of a new glycosyltrehalose-producing enzyme isolated from the hyperthermophilic archaeum, Sulfolobus solfataricus KM1 (1996), Biosci. Biotechnol. Biochem., 60, 921-924.
[Kato 1999] Kato, M. Trehalose production with a new enzymatic system from Sulfolobus solfataricus KM1 (1999), J. Mol. Catal. B, 6, 223-233.
[Mukai 1997] Mukai, K.; Tabuchi, A.; Nakada, T.; Shibuya, T.; Chaen, H.; Fukuda, S.; Kurimoto, M.; Tsujisaka, O.; Production of Trehalose from Starch by Thermostable Enzymes from Sulfolobus acidocaldarius (1997), Starch, 49, 26-30.
[Tseng 2014] Tseng, W.C.; Lin, C.R.; Hung, X.G.;, Wei, T.Y.; Chen, Y.C.; Fang, T.Y. Identification of substrate-binding and selectivity-related residues of maltooligosyltrehalose synthase from the thermophilic archaeon Sulfolobus solfataricus ATCC 35092 (2014), Enzyme Microb. Technol., 56, 53-59.
[Fang 2004] Fang, T.Y.; Hung, X.G.; Shih, T.Y.; Tseng, W.C. Characterization of the trehalosyl dextrin-forming enzyme from the thermophilic archaeon Sulfolobus solfataricus ATCC 35092 (2004), Extremophiles, 8, 335-343 .
[Joo 2014] Joo, J.; Choi, H.J.; Lee, Y.H.; Lee, S.; Lee, C.H.; Kim, C.H.; Cheong, J.J.; Choi, Y.D.; Song, S.I. Over-expression of BvMTSH, a fusion gene for maltooligosyltrehalose synthase and maltooligosyltrehalose trehalohydrolase, enhances drought tolerance in transgenic rice (2014), BMB Rep., 47, 27-32.
[Di Lernia 1998] Di Lernia, I.; Morana, A.; Ottombrino, A.; Fusco, S.; Rossi, M.; De Rosa, M. Enzymes from Sulfolobus shibatae for the production of trehalose and glucose from starch (1998), Extremophiles, 2, 409-416.
[Zhao 2018] Zhao, M.; Xu, X.; Yang, S.; Liu, T.; Liu, B. Cloning, expression and characterization of the maltooligosyl trehalose synthase from the archaeon Sulfolobus tokodaii (2018), Pak. J. Pharm. Sci., 31, 599-601 .
[Han 2017] Han, C.; Su, L.; Hong, R.; Wu, S.; Wu, J. A comparative study of maltooligosyltrehalose synthase from Sulfolobus acidocaldarius expressed in Pichia pastoris and Escherichia coli (2017), Process Biochem., 60, 35-41 .